Relations of Homo sapiens NDUFS7 in Recon X, through Pathway Commons
Pathway Commons derived these pairs by rule from the database's reactions. Any PMIDs belong to those reactions, and may not test the pair.

NDUFS7 catalyses a step that follows the step catalysed by ALDH1B1 [PMID 7180843, 10453733, 11047755, 19185523, 19185524]; ALDH2 [PMID 7180843, 10453733, 11047755, 19185523, 19185524]; ALDH3A2 [PMID 7180843, 10453733, 11047755, 19185523, 19185524]; ALDH7A1 [PMID 7180843, 10453733, 11047755, 19185523, 19185524]; ALDH9A1 [PMID 7180843, 10453733, 11047755, 19185523, 19185524]; CFAP410 [PMID 340460, 2115809, 2923620, 3338458, 7180843, 8401296 and 8 more]; COQ3 [PMID 1965190, 7180843, 7380842, 10777520, 11051212, 19185523 and 1 more]; ENTPD1 [PMID 3081514, 7180843, 19185523, 19185524]; ENTPD3 [PMID 3081514, 7180843, 19185523, 19185524]; ENTPD8 [PMID 3081514, 7180843, 19185523, 19185524]; LEFTY1 [PMID 3597357, 7180843, 9214289, 19185523, 19185524]; MARK1 [PMID 340460, 2115809, 2923620, 3338458, 7180843, 8401296 and 8 more]; PFKL [PMID 340460, 2115809, 2923620, 3338458, 7180843, 8401296 and 8 more]; PFKM [PMID 340460, 2115809, 2923620, 3338458, 7180843, 8401296 and 8 more]; PFKP [PMID 340460, 2115809, 2923620, 3338458, 7180843, 8401296 and 8 more]; PYCR1 [PMID 3597357, 7180843, 9214289, 19185523, 19185524]; PYCR2 [PMID 3597357, 7180843, 9214289, 19185523, 19185524]; PYCR3 [PMID 3597357, 7180843, 9214289, 19185523, 19185524]; VNN1 [PMID 7180843, 10453733, 11047755, 19185523, 19185524]; VNN2 [PMID 7180843, 10453733, 11047755, 19185523, 19185524]; VNN3P [PMID 7180843, 10453733, 11047755, 19185523, 19185524].
NDUFS7 catalyses a step that precedes the step catalysed by ALDH1B1 [PMID 7180843, 10453733, 11047755, 19185523, 19185524]; ALDH2 [PMID 7180843, 10453733, 11047755, 19185523, 19185524]; ALDH3A2 [PMID 7180843, 10453733, 11047755, 19185523, 19185524]; ALDH7A1 [PMID 7180843, 10453733, 11047755, 19185523, 19185524]; ALDH9A1 [PMID 7180843, 10453733, 11047755, 19185523, 19185524]; CFAP410 [PMID 340460, 2115809, 2923620, 3338458, 7180843, 8401296 and 8 more]; ENTPD1 [PMID 3081514, 7180843, 19185523, 19185524]; ENTPD3 [PMID 3081514, 7180843, 19185523, 19185524]; ENTPD8 [PMID 3081514, 7180843, 19185523, 19185524]; LEFTY1 [PMID 3597357, 7180843, 9214289, 19185523, 19185524]; MARK1 [PMID 340460, 2115809, 2923620, 3338458, 7180843, 8401296 and 8 more]; PFKL [PMID 340460, 2115809, 2923620, 3338458, 7180843, 8401296 and 8 more]; PFKM [PMID 340460, 2115809, 2923620, 3338458, 7180843, 8401296 and 8 more]; PFKP [PMID 340460, 2115809, 2923620, 3338458, 7180843, 8401296 and 8 more]; PYCR1 [PMID 3597357, 7180843, 9214289, 19185523, 19185524]; PYCR2 [PMID 3597357, 7180843, 9214289, 19185523, 19185524]; PYCR3 [PMID 3597357, 7180843, 9214289, 19185523, 19185524]; VNN1 [PMID 7180843, 10453733, 11047755, 19185523, 19185524]; VNN2 [PMID 7180843, 10453733, 11047755, 19185523, 19185524]; VNN3P [PMID 7180843, 10453733, 11047755, 19185523, 19185524].
NDUFS7 controls consumption of coenzyme Q10 [PMID 7180843, 9878551, 11695836, 12231006, 12837546, 14741580 and 5 more].
NDUFS7 controls production of ubiquinol-10 [PMID 7180843, 19185523, 19185524].
NDUFS7 is in a complex with NDUFA1 [PMID 12611891, 14681455, 16756485, 16828051, 24344204, 30030361]; NDUFA10 [PMID 12611891, 14681455, 16756485, 16828051, 17438127, 24344204 and 1 more]; NDUFA11 [PMID 12611891, 14681455, 15317750, 16756485, 16828051, 24344204 and 1 more]; NDUFA12 [PMID 12611891, 14681455, 15317750, 16756485, 16828051, 24344204 and 1 more]; NDUFA13 [PMID 12611891, 14681455, 15317750, 16756485, 16828051, 24344204 and 1 more]; NDUFA2 [PMID 12611891, 12941961, 14681455, 15317750, 16756485, 16828051 and 2 more]; NDUFA3 [PMID 12611891, 14681455, 16756485, 16828051, 24344204, 30030361]; NDUFA4 [PMID 12611891]; NDUFA5 [PMID 12611891, 14681455, 15317750, 16756485, 16828051, 24344204 and 1 more]; NDUFA6 [PMID 12611891, 12941961, 14681455, 16756485, 16828051, 17557076 and 2 more]; NDUFA7 [PMID 12611891, 14681455, 15317750, 16756485, 16828051, 24344204 and 1 more]; NDUFA8 [PMID 12611891, 14681455, 16756485, 16828051, 24344204, 30030361]; NDUFA9 [PMID 12611891, 12941961, 14681455, 16756485, 16828051, 17438127 and 3 more]; NDUFAB1 [PMID 12611891, 14681455, 16756485, 16828051, 24344204, 30030361]; NDUFB1 [PMID 12611891, 14681455, 16756485, 16828051, 24344204, 30030361]; NDUFB10 [PMID 12611891, 14681455, 16756485, 16828051, 24344204, 30030361]; NDUFB2 [PMID 12611891, 14681455, 16756485, 16828051, 24344204, 30030361]; NDUFB3 [PMID 12611891, 14681455, 16756485, 16828051, 24344204, 30030361]; NDUFB4 [PMID 12611891, 14681455, 16756485, 16828051, 24344204, 30030361]; NDUFB5 [PMID 12611891, 14681455, 16756485, 16828051, 24344204, 30030361]; NDUFB6 [PMID 12611891, 12941961, 14681455, 16756485, 16828051, 17557076 and 2 more]; NDUFB7 [PMID 12611891, 14681455, 16756485, 16828051, 24344204, 30030361]; NDUFB8 [PMID 12611891, 14681455, 16756485, 16828051, 17438127, 24344204 and 1 more]; NDUFB9 [PMID 12611891, 14681455, 16756485, 16828051, 24344204, 30030361]; NDUFC1 [PMID 12611891, 14681455, 16756485, 16828051, 24344204, 30030361].
NDUFS7 is in a complex with NDUFC2 [PMID 12611891, 14681455, 16756485, 16828051, 24344204, 30030361]; NDUFS1 [PMID 12611891, 14681455, 15317750, 16756485, 16828051, 17438127 and 2 more]; NDUFS2 [PMID 12611891, 12941961, 14681455, 15317750, 16756485, 16828051 and 3 more]; NDUFS3 [PMID 12611891, 12941961, 14681455, 15317750, 16756485, 16828051 and 3 more]; NDUFS4 [PMID 12611891, 12941961, 14681455, 15317750, 16756485, 16828051 and 3 more]; NDUFS5 [PMID 12611891, 12941961, 14681455, 16756485, 16828051, 24344204 and 1 more]; NDUFS6 [PMID 12611891, 14681455, 15317750, 16756485, 16828051, 17438127 and 2 more]; NDUFS8 [PMID 12611891, 14681455, 15317750, 16756485, 16828051, 24344204 and 1 more]; NDUFV1 [PMID 12611891, 14681455, 15317750, 16756485, 16828051, 17438127 and 2 more]; NDUFV2 [PMID 12611891, 12941961, 14681455, 15317750, 16756485, 16828051 and 3 more]; NDUFV3 [PMID 12611891, 14681455, 15317750, 16756485, 16828051, 17438127 and 2 more]; TUSC3.